Operon: bdcA
Organism: Escherichia coli K-12 MG1655
Source: RegulonDB 14.5
Location: 4473340-4474053, reverse strand
Promoter sequences: the transcription start is the capital letter

Genes in order:
1. bdcA (b4249): c-di-GMP-binding biofilm dispersal mediator protein

Transcription units:
- bdcA, from promoter bdcAp (sigma70), start -11 from bdcA, sequence ttacaaaacctgttgacagaaagttaaaacagttttgtaatgcatgttacataataaatcAaggagtccttatgggcgctt; repressed by NsrR. Weak evidence, PMID 21059164.
